INHA (Homo sapiens): relations recorded in Comparative Toxicogenomics Database
Pathway Commons computed the links between genes from records about chemicals. Many just mean that two genes share a chemical or a treatment in the cited papers.

INHA has its expression controlled by FSHB [PMID 18535249]; NR5A1 [PMID 18461179].
INHA has its state changed by ABCB1 [PMID 17541883, 18708991, 18838228, 20563569, 21449914, 22623266]; CXCL8 [PMID 25435355, 28238931]; CYP2D6 [PMID 15089809, 17541883, 18708991, 18838228, 20332423, 20563569 and 2 more]; CYP3A5 [PMID 18838228, 20332423]; HSPA1A [PMID 25435355, 31730894].
INHA is affected by 17beta-estradiol [PMID 17255206, 23373633]; 4,4'-sulfonyldiphenol [PMID 33476716, 37357847]; CGP 52608 [PMID 28238834]; Resveratrol [PMID 23557933]; atrazine [PMID 18461179, 23200735]; benzo[a]pyrene [PMID 25435355, 27901495]; birabresib [PMID 35486664]; bis(2-ethylhexyl) phthalate [PMID 31163220]; bisphenol A [PMID 25181051, 30903817, 31601247]; cocaine [PMID 18000554]; dibutyl phthalate [PMID 18214805]; doxorubicin [PMID 29803840]; flame retardant [PMID 27219277]; fonofos [PMID 22847954]; glycidyl methacrylate [PMID 36641056]; lead(0) [PMID 28903495]; levonorgestrel [PMID 19074003]; paracetamol [PMID 22230336]; parathion [PMID 22847954]; risperidone [PMID 18838228]; sodium arsenite [PMID 29301061]; sulforaphane [PMID 31838189]; sunitinib [PMID 31533062]; terbufos [PMID 22847954]; testosterone [PMID 18535249].
INHA is affected by testosterone undecanoate [PMID 19074003]; troglitazone [PMID 19140230]; urethane [PMID 28818685]; valproic acid [PMID 29154799].
INHA is in a complex with INHBB [PMID 11752591]; RORA.